HOXA1: pathway-derived functional interactions
Reactome functional interaction network. Organism: Homo sapiens.

HOXA1 acts on [activation] ASH2L, DPY30, EED, EP300, EZH2, H3-3A, H3C1, H3C15, H4C1, KDM6A, KMT2C, KMT2D, NCOA3, NCOA6, NCOR1, PAGR1, PAXIP1, POLR2A, POLR2B, POLR2C, POLR2D, POLR2E, POLR2F, POLR2G, POLR2H, POLR2I, POLR2J, POLR2K, POLR2L, RARA, RARG, RBBP4, RBBP5, RBBP7, RXRA, SUZ12, WDR5.
HOXA1 is acted on by [expression control] TCF12.